mTORC1 beyond anabolic metabolism: Regulation of cell death
mTORC1 beyond anabolic metabolism: Regulation of cell death. Jiajun Zhu, et al. J Cell Biol. 2022 Dec 5;221(12):e202208103. PMC9606688, F3

mTORC1 in apoptosis and pyroptosis. (A) mTORC1 in apoptosis regulation. Intracellular metabolic and bioenergetic homeostasis is maintained through coordinated actions of multiple metabolic processes, including nutrient uptake, glycolysis, pentose phosphate pathway, TCA cycle, and mitochondrial respiration. mTORC1 participates in the regulation of a variety of these metabolic pathways. Disruption of metabolic homeostasis can promote the intrinsic mitochondrial apoptotic pathway, where activation of BAX and BAK facilitates the release of cytochrome c from mitochondria into the cytosol. Cytochrome c then forms apoptosome with Apaf-1, which in turn activates downstream caspases to promote apoptosis. RTK, receptor tyrosine kinase. PI3K, phosphoinositide 3-kinase. Apaf-1, apoptotic peptidase activating factor 1. BAX, BCL2 associated X, apoptosis regulator. BAK, also known as BAK1, BCL2 antagonist/killer 1. (B) mTORC1 in pyroptosis regulation. Inflammasome assembly stimulated by a variety of pathogen-associated molecular patterns (PAMPs) recruits caspase 1, which in turn proteolytically activates IL-1β and IL-18. Activated caspase 1 also leads to GSDMD cleavage required for pyroptosis. Components of the Ragulator-Rag-mTORC1 pathway are required for GSDMD oligomerization and plasma membrane pore formation during pyroptosis, in a manner dependent on the production of mitochondrial ROS. Independent of mTORC1, Ragulator-Rag also promotes caspase 8-dependent GSDMD cleavage to facilitate pyroptosis in the presence of the pathogenic bacteria Yersinia. ROS, reactive oxygen species. GSDMD, gasdermin D. NT-GSDMD, N-terminus of gasdermin D. ASC, also known as PYCARD, PYD and CARD domain containing.

Possible Homo sapiens genes, matched automatically to the figure's text: PIK3CA, PIK3CB, PIK3CD, PIK3CG, PIK3R3, PIK3R4, PIK3R5, PIK3R6, PIK3R1, PIK3R2, MTOR, RPTOR, CASP1, CASP2, CASP4, CASP5, CASP6, CASP8, CASP9, CASP10, CASP12, CASP14, CASP3, CASP7, AKT1, AKT2, AKT3, APAF1, BAK1, BAX, DECR1, RRAGA, RRAGB, RRAGC, RRAGD, GSDMD, IL18, STS, PYCARD
